Reaction catalysed:
- a dicarboxylate + ATP + CoA = omega-dicarboxyl-CoA + AMP + diphosphate
Rhea reactions: a dicarboxylate + ATP + CoA = omega-dicarboxyl-CoA + AMP + diphosphate (RHEA:14289)

This is EC 6.2.1.23, dicarboxylate--CoA ligase.
Class: Ligases (EC 6.-.-.-) > Forming carbon-sulfur bonds (EC 6.2.-.-) > Acid--thiol ligases (EC 6.2.1.-)
Comments:
- Acts on dicarboxylic acids of chain length C5 to C16; the best substrate is dodecanedioic acid.
